7-cyano-7-deazaguanine biosynthesis in Clostridium botulinum (strain Okra / Type B1)

Class: Purine metabolism

Member: 7-cyano-7-deazaguanine synthase, gene queC (CLD_2995), UniProt B1IL95, EC 6.3.4.20
  7-carboxy-7-carbaguanine + NH4(+) + 2 ATP => 7-cyano-7-carbaguanine + 2 AMP + 2 diphosphate + 2 H(+) [RHEA:27982]
  7-carboxy-7-carbaguanine + ATP + H(+) => 7-carboxyadenylyl-7-carbaguanine + diphosphate [RHEA:85175]
  7-carboxyadenylyl-7-carbaguanine + NH4(+) => 7-amido-7-carbaguanine + AMP + 2 H(+) [RHEA:85179]
  7-amido-7-carbaguanine + ATP => 7-iminomethyladenylyl-7-carbaguanine + diphosphate [RHEA:85183]
  7-iminomethyladenylyl-7-carbaguanine => 7-cyano-7-carbaguanine + AMP + H(+) [RHEA:85187]
  Cofactors: Zn(2+)
  Evidence for the pathway: by sequence model
